The possible role of the polyol pathway in diabetes atherosclerosis
Pathogenesis and neuroimaging of cerebral large and small vessel disease in type 2 diabetes: A possible link between cerebral and retinal microvascular abnormalities. Toshitaka Umemura, et al. J Diabetes Investig. 2017 Mar;8(2):134-148. PMC5334292, F1

Schematic representation of the possible role of the polyol pathway in diabetes atherosclerosis. The polyol pathway consists of two steps: glucose is first reduced to sorbitol by the enzyme, aldose reductase (AR), and the resulting sorbitol is then changed to fructose by sorbitol dehydrogenase (SDH). During euglycemia, the utilization of glucose through the polyol pathway accounts for less than 3% of glucose consumption in cells. However, during hyperglycemia, total consumption of glucose through this pathway represents up to 30%, resulting in the enhancement of glucose utilization through metabolic cascade shown. Thus, hyperglycemia‐induced polyol pathway hyperactivity might contribute to developing not only microvascular disease, but also atherosclerosis in the patients with diabetes. eNOS, endothelial nitric oxide synthase; MMP, matrix metalloproteinases; NAMPT, nicotineamide phosphoribosyl transferase; NO, nitric oxide; PKC, protein kinase C; TF, tissue factor; TX, thromboxane; VCAM, vascular cell adhesion molecule.

Possible Homo sapiens genes, matched automatically to the figure's text: NDP, TF, NAMPT
